2,4-Diacetamido-2,4,6-trideoxy-D-mannopyranose
KEGG compound C20424
Also called: 2,4-Diacetamido-2,4,6-trideoxy-alpha-D-mannopyranose

Properties
- Formula: C10H18N2O5
- Exact mass: 246.1216
- Mol weight: 246.26

Reactions
- UDP-N,N'-diacetylbacillosamine + H2O <=> UDP + 2,4-Diacetamido-2,4,6-trideoxy-D-mannopyranose (R10187, EC 3.2.1.184)
- 2,4-Diacetamido-2,4,6-trideoxy-D-mannopyranose + Phosphoenolpyruvate + H2O <=> N,N'-Diacetyllegionaminate + Orthophosphate (R10304, EC 2.5.1.101)

Pathways
- O-Antigen nucleotide sugar biosynthesis (map00541)
- Metabolic pathways (map01100)
- Biosynthesis of nucleotide sugars (map01250)

Cross-references
- PubChem: 163312161
